Reaction: Tryptophanyl-Threonyl-Isoleucine [side 1] = Tryptophanyl-Threonyl-Isoleucine [side 2]
Mass and charge balanced. Transport between compartments.
Compounds:
- Tryptophanyl-Threonyl-Isoleucine (MNXM744950; biggM:trpthrile), C21H30N4O5, charge 0, SMILES CCC(C)[C@@H](NC(=O)[C@@H](NC(=O)[C@H](N)CC1=CNC2=C1C=CC=C2)[C@@H](C)O)C(=O)O

The same reaction in each source database:
- BiGG: Tryptophanyl-Threonyl-Isoleucine [model boundary] = Tryptophanyl-Threonyl-Isoleucine [extracellular]

Names: Exchange of TrpThrIle

Source identifiers: BiGG EX_trpthrile_e
MetaNetX MNXR157189
